# Benzhydrocodone (USAN/INN)
KEGG drug D10612

Properties:
* Formula: C25H25NO4
* Exact mass: 403.1784
* Mol weight: 403.47

Efficacy:
* Analgesic, Opioid receptor agonist

Targets:
* OPRM1

Pathways of the targets:
* Neuroactive ligand-receptor interaction (hsa04080)
* Morphine addiction (hsa05032)

Metabolism:
* Enzyme: CYP2D6, CYP3A4

Class:
* Metabolizing enzyme substrate
* DG01644  CYP2D6 substrate
* DG01633  CYP3A/CYP3A4 substrate
* DG02913  CYP3A4 substrate

Classification:
* Drug groups > Metabolizing enzyme substrate > DG01644  CYP2D6 substrate > DG01850  Benzhydrocodone
* Drug groups > Metabolizing enzyme substrate > DG01633  CYP3A/CYP3A4 substrate > DG02913  CYP3A4 substrate > DG01850  Benzhydrocodone
* Target-based classification of drugs > G Protein-coupled receptors > Rhodopsin family > Opioid > OPRM1
* Drug metabolizing enzymes and transporters [br08309.html] > Drug metabolizing enzymes
* Prodrugs [br08324.html]

Comment:
* Active form of prodrug: Hydrocodone
* Chemical structure group: DG01850
* Product (mixture): D11628<US>

Cross-references:
* CAS: 1259440-61-3
* PubChem: 254741573
